Reaction: L-ribulose (MNXM1371689) + ATP (MNXM3) = H(+) (MNXM1) + ADP (MNXM40333) + L-ribulose 5-phosphate (MNXM901)
Mass and charge balanced.
Compounds:
- L-ribulose (MNXM1371689; chebi:16880), C5H10O5, charge 0, SMILES O=C(CO)[C@@H](O)[C@@H](O)CO
- ATP (MNXM3; chebi:30616), C10H12N5O13P3, charge -4, SMILES NC1=NC=NC2=C1N=CN2[C@@H]1O[C@H](COP(=O)([O-])OP(=O)([O-])OP(=O)([O-])[O-])[C@@H](O)[C@H]1O
- H(+) (MNXM1; mnx:PROTON), H, charge 1, SMILES [H+]
- ADP (MNXM40333; chebi:456216), C10H12N5O10P2, charge -3, SMILES NC1=NC=NC2=C1N=CN2[C@@H]1O[C@H](COP(=O)([O-])OP(=O)([O-])[O-])[C@@H](O)[C@H]1O
- L-ribulose 5-phosphate (MNXM901; chebi:58226), C5H9O8P, charge -2, SMILES O=C(CO)[C@@H](O)[C@@H](O)COP(=O)([O-])[O-]

The same reaction in each source database:
- MetaCyc: L-ribulose + ATP => H+ + L-ribulose 5-phosphate + ADP
- Rhea: L-ribulose + ATP = L-ribulose 5-phosphate + ADP + H(+)

Names: ribulokinase
EC numbers: 2.7.1.16 (ribulokinase)
Source identifiers: MetaCyc RXN0-5116, Rhea 22072
MetaNetX MNXR197757
